Reaction: Histidine <-> NH3 + Urocanate (SABIO-RK)

Delftia acidovorans: histidine ammonia-lyase (EC 4.3.1.3). Source: Histidine ammonia-lyase. The use of 4-fluorohistidine in identification of the rate-determining step (PMID 1150653).
  - Histidine => Urocanate + NH3; rate law Michaelis-Menten; pH 8, 25 °C; Km(Histidine) 0.01 ± 0.001 M, concentration(unknown compound) 0.0025 mg/ml, Vmax 5.067e-05 ± 2.167e-06 katal g^-1, concentration(Histidine) 0.00333 to 0.0125 M
  - Histidine => Urocanate + NH3; rate law Michaelis-Menten; pH 8, 25 °C; Vmax 3.45e-05 ± 3.333e-06 katal g^-1, concentration(unknown compound) 0.0025 mg/ml, Km(Histidine) 0.0112 ± 0.002 M, concentration(Histidine) 0.00333 to 0.0125 M
  - Histidine => NH3 + Urocanate; rate law Michaelis-Menten; pH 8, 25 °C; concentration(unknown compound) 0.001 mg/ml, Vmax 0.0001933 ± 4.333e-06 katal g^-1, concentration(Histidine) 0.00066 to 0.01 M, Km(Histidine) 0.0027 ± 0.0002 M
  - Histidine => NH3 + Urocanate; rate law Michaelis-Menten; pH 8, 25 °C; Vmax 0.0001383 ± 3.333e-06 katal g^-1, concentration(unknown compound) 0.001 mg/ml, concentration(Histidine) 0.00066 to 0.01 M, Km(Histidine) 0.0024 ± 0.0002 M
  - Urocanate + NH3 => Histidine; rate law Michaelis-Menten; pH 8, 25 °C; concentration(unknown compound) 0.0025 mg/ml, Km(Urocanate) 0.003 M, Vmax 1.167e-07 katal g^-1
  - Histidine => Urocanate + NH3; inhibited by 4-Fluoro-L-histidine; rate law Competitive inhibition; pH 8, 25 °C; Km(Histidine) 0.0027 M, concentration(4-Fluoro-L-histidine) 0.0016 to 0.0032 M, concentration(Histidine) 0.00066 to 0.01 M, concentration(unknown compound) 0.00067 mg/ml, Ki(4-Fluoro-L-histidine) 0.00127 ± 4e-05 M